Signaling by PACAP/ADCYAP1 mediated by VIPR2 receptor (Human)
GO-CAM causal activity model. Organism: Homo sapiens.
Gene products: ADCY6, ADCYAP1, GNAS, VIPR2

Steps, upstream to downstream:
1. neuropeptide hormone activity, enabled by ADCYAP1 [PMID 23800469]
   has part: type 2 vasoactive intestinal polypeptide receptor binding [PMID 35477937]; pituitary adenylate cyclase activating polypeptide activity [PMID 35477937]
   input: VIPR2 [PMID 35477937]
   occurs in: extracellular region [PMID 36385145]
   part of: adenylate cyclase-activating G protein-coupled receptor signaling pathway [PMID 35477937]
   directly positively regulates (+) step 2 (VIPR2 pituitary adenylate cyclase-activating polypeptide receptor activity) [PMID 32296767]
2. pituitary adenylate cyclase-activating polypeptide receptor activity, enabled by VIPR2 [PMID 35477937]
   input: GNAS [PMID 35477937]
   occurs in: plasma membrane [PMID 35477937]
   part of: adenylate cyclase-activating G protein-coupled receptor signaling pathway [PMID 35477937]
   directly positively regulates (+) step 3 (GNAS G protein activity) [PMID 37963465]
3. G protein activity, enabled by GNAS [PMID 17110384]
   occurs in: cytoplasmic side of plasma membrane [PMID 12135370]
   part of: adenylate cyclase-activating G protein-coupled receptor signaling pathway [PMID 17110384]
   directly positively regulates (+) step 4 (ADCY6 adenylate cyclase activity) [PMID 17110384]
4. adenylate cyclase activity, enabled by ADCY6 [PMID 17916776, PMID 23842570]
   output: 3',5'-cyclic AMP [PMID 17916776, PMID 23842570]
   part of: adenylate cyclase-activating G protein-coupled receptor signaling pathway [PMID 17110384]